2,5-di-tert-butylhydroquinone
Rattus norvegicus, Comparative Toxicogenomics Database, MeSH C019359

2,5-di-tert-butylhydroquinone results in increased expression of protein:
- Gstp1 (PMID 12680784)
